Pocket protein regulatory network is disrupted by multiple mechanisms in cancer
PP2A Counterbalances Phosphorylation of pRB and Mitotic Proteins by Multiple CDKs. Alison Kurimchak, et al. Genes Cancer. 2012 Nov;3(11-12):739-748. PMC3636755, F3

The pocket protein regulatory network is disrupted by multiple mechanisms in cancer. Tumor suppressors in the network are inactivated via point mutations or deletions (X) or via epigenetic silencing or increased proteolytic degradation (↓). Mutations and or deletions affecting pRB, p130, and p16 have been described (reviewed in Malumbres & Barbacid). Amplification of cyclins or defects in their degradation pathways is also common (↑). The pathway can be disrupted by a mutation on CDK4 that makes it resistant to CDK inhibitors (X). Deletions affecting expression of B55α have been described in a variety of cancers (see text) and may affect this equilibrium.
